EC 3.4.19.6: pyroglutamyl-peptidase II (BRENDA) (part 1 of 2)

Protein in Rattus norvegicus: studied in [Scharfmann 1989, Bauer 1994, Schmitmeier 2002, Papadopoulos 2000, Pascual 2004, Kelly 2005, Chavez-Gutierrez 2006, Chavez-Gutierrez 2005, de Gortari 2006, Scalabrino 2007, Sanchez 2009, Rodriguez-Molina 2014, Alvarez-Salas 2012]; male Wistar rats [de Gortari 2007, Aguilar-Valles 2007]; male Wistar and Wistar Kyoto rats [Gutierrez-Mariscal 2008]; male wistar rat [Rodriguez-Molina 2009]; female wistar rat [Cruz 2008]; Trhde (Q10836) [Lazcano 2012, Lazcano 2015, Alvarez-Salas 2015]
Natural substrates and products in Rattus norvegicus: thyroliberin + H2O -> ? (involved in the conversion of thyrotropin-releasing hormone into histidyl-proline diketopiperazine) [Scharfmann 1989]; detection of a RNA species derived from an alternative processing at the exon 14Āintron 14 boundary. The alternatively processed RNA encodes a shorter version of PPII (PPII*), lacking part of the C-terminal domain. PPII* is expressed in COS-7 (or C6 glioma) cells but it does not exhibit any PPII activity. Co-transfection of PPII and increasing amounts of PPII* expression vectors results in a dose-dependent reduction in PPII activity and the formation of covalent PPIIĀPPII* heterodimers. PPII* is therefore a powerful dominant-negative isoform of PPII, and heterodimerization may be its mechanism of action. Natural expression of shortened versions of M1 aminopeptidases may constitute a new mode of regulation of their activity [Chavez-Gutierrez 2005]; thyrotropin releasing hormone + H2O -> ? [Rodriguez-Molina 2009, Cruz 2008]
Substrates and products in Rattus norvegicus: thyroliberin + H2O -> pyroglutamic acid + His-Pro-NH2 (i.e. pyroglutamyl-His-Pro-NH2, thyrotropin-releasing hormone; product: pyroglutamic acid + histidyl-proline diketopiperazine) [Scharfmann 1989]; L-5-oxoprolyl 2-naphthylamide + H2O -> 2-naphthylamine + 5-oxoproline (very poor substrate) [Bauer 1994]; thyroliberin + H2O -> pyroglutamic acid + His-Pro-NH2 (i.e. pyroglutamyl-His-Pro-NH2, thyrotropin-releasing hormone) [Bauer 1994]; thyroliberin + H2O -> pyroglutamic acid + His-Pro-NH2 [Papadopoulos 2000]; pyroglutamyl-Asn(N-benzyl)-ProNH2 + H2O -> L-pyroglutamate + Asn(N-benzyl)-ProNH2 [Kelly 2005]; pyroglutamyl-Asn(N-methyl)-ProNH2 + H2O -> L-pyroglutamate + Asn(N-methyl)-ProNH2 [Kelly 2005]; pyroglutamyl-histidyl-prolyl-7-amido-4-methylcoumarin + H2O -> pyroglutamic acid + histidyl-prolyl-7-amido-4-methylcoumarin [Kelly 2005]; thyrotropin-releasing hormone-beta-naphthylamide + H2O -> ? (essential role of Glu408 within the exopeptidase motif for aminopeptidase activity. Ser269 and Lys463 are implicated in the generation of omegapeptidase specificity. Lys463 creates a putative salt bridge with Glu408) [Chavez-Gutierrez 2006]; (3-Me-His2)thyrotropin-releasing hormone + H2O -> ? [de Gortari 2007]; thyrotropin-releasing hormone + H2O -> ? [de Gortari 2007, Aguilar-Valles 2007, Gutierrez-Mariscal 2008]; (3-Me-His2)thyrotropin-releasing hormone + H2O -> (not stated) [Scalabrino 2007]; thyrotropin-releasing hormone + H2O -> (not stated) [Scalabrino 2007]; hydrolyzing of substrates with the general structure pGlu-X-Y, X being a moderately bulky and uncharged residue and Y, either Pro, Ala, Trp, Pro-Gly, ProNH2, Pro-beta-naphthylamine, or Pro-7-amino-4-methyl coumarin [Cruz 2008]; thyrotropin releasing hormone-beta-naphthylamine + H2O -> ? (substrate activity assay) [Cruz 2008]
Metals and ions in Rattus norvegicus: Zn2+ (Zn2+-dependent metallopeptidase) [Alvarez-Salas 2015]
Activators (+) in Rattus norvegicus: thyroid hormone [Sanchez 2009]; NMDA receptor [Rodriguez-Molina 2009]
Inhibitors (-) in Rattus norvegicus: Hermodice carunculata inhibitor (the inhibitor is found in Hermodice carunculata and purified, MW below 1000 Da, the inhibitor is not a peptide) [Pascual 2004]; PPII inhibitory activity als detected in Phallusia nigra, Palythoa caribaeorum and Mycale microsigmatosa [Pascual 2004]; 1,3-benzodioxol-5-amine [Kelly 2005]; 2-Aminobenzyl alcohol [Kelly 2005]; 2-hydroxyaniline [Kelly 2005]; 2-Phenylethylamine [Kelly 2005]; 3,4-dimethoxyaniline [Kelly 2005]; 3,5-dimethoxyaniline [Kelly 2005]; 3-(trifluoromethoxy)aniline [Kelly 2005]; 3-phenyl-1-propylamine [Kelly 2005]; 4-(trifluoromethyl)aniline [Kelly 2005]; 4-amino-N-methylphthalamide [Kelly 2005]; 4-phenylbutylamine [Kelly 2005]; 5,6,7,8-tetrahydro-1-naphthylamine [Kelly 2005]; 5-amino-2-chloropyridine [Kelly 2005]; 5-amino-2-methoxyphenol [Kelly 2005]; 5-aminoindan [Kelly 2005]; 5-chloro-2-methoxyaniline [Kelly 2005]; 6-amino-1,3-dihydroisobenzofuran-1-one [Kelly 2005]; 6-amino-2-mercaptobenzothiazole [Kelly 2005]; 6-amino-3,4-benzocoumarin [Kelly 2005]; 7-amino-4-methylcoumarin [Kelly 2005]; aniline [Kelly 2005]; benzyl alcohol [Kelly 2005]; benzylamine [Kelly 2005]; m-anisidine [Kelly 2005]; m-phenethidine [Kelly 2005]; methyl alcohol [Kelly 2005]; methylamine [Kelly 2005]; o-anisidine [Kelly 2005]; p-anisidine [Kelly 2005]; pyroglutamyl-Asn(N-benzyl)-ProNH2 [Kelly 2005]; pyroglutamyl-Asn(N-hydroxyl)-ProNH2 [Kelly 2005]; pyroglutamyl-Asn(N-methyl)-ProNH2 [Kelly 2005]; pyroglutamyl-Asn(N-phenyl)-ProNH2 [Kelly 2005]; pyroglutamyl-Asn-Pro-7-amido-4-methylcoumarin [Kelly 2005]; pyroglutamyl-Asn-Pro-Ser-TyrNH2 [Kelly 2005]; pyroglutamyl-Asn-Pro-Trp-7-amido-4-methylcoumarin [Kelly 2005]; pyroglutamyl-Asn-Pro-Trp-Trp-7-amido-4-methylcoumarin [Kelly 2005]; pyroglutamyl-Asn-Pro-Trp-TyrNH2 [Kelly 2005]; pyroglutamyl-Asn-Pro-TrpNH2 [Kelly 2005]; pyroglutamyl-Asn-Pro-Tyr-Trp-7-amido-4-methylcoumarin [Kelly 2005]; pyroglutamyl-Asn-Pro-Tyr-Trp-Trp-7-amido-4-methylcoumarin [Kelly 2005]; pyroglutamyl-Asn-Pro-Tyr-Trp-TrpNH2 [Kelly 2005]; pyroglutamyl-Asn-Pro-Tyr-TrpNH2 [Kelly 2005]; pyroglutamyl-Asn-Pro-TyrNH2 [Kelly 2005]; pyroglutamyl-Asn-ProNH2 [Kelly 2005]; Glp-Asn-Pro-D-Tyr-D-Trp-7-amido-4-methyl-coumarin [de Gortari 2007, Scalabrino 2007]; Glp-Asn-Pro-D-Tyr-D-Trp-D-Trp-7-amido-4-methyl-coumarin [de Gortari 2007, Scalabrino 2007]; Glp-Asn-Pro-D-Tyr-D-TrpNH2 (potent inhibitor of TRH-DE. Competetive, fully reversible and not time dependent inhibition) [de Gortari 2007]; Glp-Asn-Pro-Tyr-Trp-7-amido-4-methyl-coumarin [de Gortari 2007, Scalabrino 2007]
Inhibitors (-) in Rattus norvegicus: Glp-Asn-Pro-Tyr-Trp-Trp-7-amido-4-methyl-coumarin [de Gortari 2007, Scalabrino 2007]; Glp-Asn-Pro-Tyr-TrpNH2 [de Gortari 2007, Scalabrino 2007]; expression of PPII is downregulated in amygdala of yoked rats (immersed in a tank with no platform or spatial cues) and rats trained to find a hidden platform in water after 5 min of day 1 and 5. In hippocampus, no significant variations are observed for PPII expression at any time [Aguilar-Valles 2007]; Glp-Asn-Pro-D-Tyr-D-TrpNH2 potent inhibitor of TRH-DE. Competetive, fully reversible and not time dependent inhibition [Scalabrino 2007]; Glp-PSI[P(O)(OH)CH2]-His-Pro-NH2 (phosphinic analogue of thyrotropin releasing hormone) [Cruz 2008]; Hermodice carunculata peptidase inhibitor (HcPI) [Cruz 2008]; Glp-PSI[P(O)(OH)CH2]-His-Pro-NH2 [Lazcano 2012]; p-Glu-Asn-Pro-7-amido-4-methylcoumarin [Lazcano 2012]
Ki in Rattus norvegicus: 0.000051 mM for Hermodice carunculata inhibitor (37°C) [Pascual 2004]; 0.000001 mM for pyroglutamyl-Asn-Pro-Tyr-Trp-Trp-7-amido-4-methylcoumarin [Kelly 2005]; 0.000038 mM for pyroglutamyl-Asn-Pro-Tyr-Trp-7-amido-4-methylcoumarin [Kelly 2005]; 0.000047 mM for 7-amino-4-methylcoumarin [Kelly 2005]; 0.000072 mM for pyroglutamyl-Asn-Pro-Trp-Trp-7-amido-4-methylcoumarin [Kelly 2005]; 0.000083 mM for pyroglutamyl-Asn-Pro-Trp-7-amido-4-methylcoumarin [Kelly 2005]; 0.000458 mM for pyroglutamyl-Asn-Pro-7-amido-4-methylcoumarin [Kelly 2005]; 0.000639 mM for pyroglutamyl-Asn-Pro-Tyr-TrpNH2 [Kelly 2005]; 0.000734 mM for pyroglutamyl-Asn-Pro-Tyr-Trp-TrpNH2 [Kelly 2005]; 0.00084 mM for 5-aminoindan [Kelly 2005]; 0.00085 mM for 3,5-dimethoxyaniline [Kelly 2005]; 0.00097 mM for 4-(trifluoromethyl)aniline [Kelly 2005]; 0.00124 mM for 1,3-benzodioxol-5-amine [Kelly 2005]; 0.00125 mM for 3-(trifluoromethoxy)aniline [Kelly 2005]; 0.00127 mM for m-anisidine [Kelly 2005]; 0.00163 mM for 5-amino-2-chloropyridine [Kelly 2005]; 0.00167 mM for m-phenethidine [Kelly 2005]; 0.0019 mM for 6-amino-3,4-benzocoumarin [Kelly 2005]; 0.00254 mM for 5-amino-2-methoxyphenol [Kelly 2005]; 0.00278 mM for 6-amino-1,3-dihydroisobenzofuran-1-one [Kelly 2005]; 0.0028 mM for aniline [Kelly 2005]; 0.00318 mM for 3,4-dimethoxyaniline [Kelly 2005]; 0.00345 mM for 4-phenylbutylamine [Kelly 2005]; 0.00362 mM for 6-amino-2-mercaptobenzothiazole [Kelly 2005]; 0.00398 mM for 2-Phenylethylamine [Kelly 2005]; 0.00407 mM for p-anisidine [Kelly 2005]; 0.00498 mM for 3-phenyl-1-propylamine [Kelly 2005]; 0.00517 mM for pyroglutamyl-Asn-Pro-TrpNH2 [Kelly 2005]; 0.00591 mM for pyroglutamyl-Asn-Pro-Trp-TyrNH2 [Kelly 2005]; 0.00742 mM for 2-hydroxyaniline [Kelly 2005]; 0.00811 mM for pyroglutamyl-Asn-Pro-Ser-TyrNH2 [Kelly 2005]; 0.0089 mM for 4-amino-N-methylphthalamide [Kelly 2005]; 0.01014 mM for 5,6,7,8-tetrahydro-1-naphthylamine [Kelly 2005]; 0.0103 mM for pyroglutamyl-Asn-Pro-TyrNH2 [Kelly 2005]; 0.01084 mM for methylamine [Kelly 2005]; 0.01085 mM for 5-chloro-2-methoxyaniline [Kelly 2005]; 0.01263 mM for o-anisidine [Kelly 2005]; 0.01281 mM for benzylamine [Kelly 2005]; 0.01529 mM for benzyl alcohol [Kelly 2005]; 0.0161 mM for pyroglutamyl-Asn-ProNH2 [Kelly 2005]; 0.0161 mM for pyroglutamyl-Asn-ProNH2 (37°C, pH 7.5) [Kelly 2005]; 0.02187 mM for 2-Aminobenzyl alcohol [Kelly 2005]; 0.08416 mM for methyl alcohol [Kelly 2005]; 0.0996 mM for pyroglutamyl-Asn(N-benzyl)-ProNH2 (37°C, pH 7.5) [Kelly 2005]
Ki in Rattus norvegicus: 0.103 mM for pyroglutamyl-Asn(N-methyl)-ProNH2 (37°C, pH 7.5) [Kelly 2005]; 0.115 mM for pyroglutamyl-Asn(N-hydroxyl)-ProNH2 (37°C, pH 7.5) [Kelly 2005]; 0.133 mM for pyroglutamyl-Asn(N-phenyl)-ProNH2 (37°C, pH 7.5) [Kelly 2005]; 0.000001 mM for Glp-Asn-Pro-Tyr-Trp-Trp-7-amido-4-methyl-coumarin [de Gortari 2007]; 0.000029 mM for Glp-Asn-Pro-D-Tyr-D-Trp-D-Trp-7-amido-4-methyl-coumarin [de Gortari 2007]; 0.000038 mM for Glp-Asn-Pro-Tyr-Trp-7-amido-4-methyl-coumarin [de Gortari 2007]; 0.000096 mM for Glp-Asn-Pro-D-Tyr-D-Trp-7-amido-4-methyl-coumarin [de Gortari 2007]; 0.000151 mM for Glp-Asn-Pro-D-Tyr-D-TrpNH2 [de Gortari 2007]; 0.00064 mM for Glp-Asn-Pro-Tyr-TrpNH2 [de Gortari 2007]
KM in Rattus norvegicus: 0.027 mM for thyrotropin-releasing hormone [Scharfmann 1989]; 0.027 mM for Thyroliberin (mutant enzyme C279S) [Papadopoulos 2000]; 0.0293 mM for Thyroliberin (mutant enzyme C68S) [Papadopoulos 2000]; 0.0325 mM for Thyroliberin (wild-type enzyme) [Papadopoulos 2000]; 0.033 mM for Thyroliberin (mutant enzyme C338S) [Papadopoulos 2000]; 0.00679 mM for thyrotropin-releasing hormone-beta-naphthylamide (mutant enzyme S269A) [Chavez-Gutierrez 2006]; 0.00942 mM for thyrotropin-releasing hormone-beta-naphthylamide (wild-type enzyme) [Chavez-Gutierrez 2006]; 0.035 mM for thyrotropin-releasing hormone [de Gortari 2007]; 0.5 mM for (3-Me-His2)thyrotropin-releasing hormone [de Gortari 2007]
Function in Rattus norvegicus: physiological function (thyrotropin releasing hormone regulates action potential shape in pyramidal cortical neurons, and degrading enzyme pyroglutamyl peptidase II controls its action in this region) [Rodriguez-Molina 2014]; physiological function (in the medial septum pyroglutamyl peptidase II activity may limit thyrotropin-releasing hormone action, presumably by reducing the concentration of thyrotropin-releasing hormone in the extracellular fluid around cells coexpressing pyroglutamyl peptidase II and thyrotropin-releasing hormone-receptor 1) [Lazcano 2012]; metabolism (fasting enhances pyroglutamyl peptidase II activity in tanycytes of the mediobasal hypothalamus of male adult rats) [Lazcano 2015]; physiological function (pyroglutamyl peptidase II is a thyrotropin releasing hormone (TRH)-degrading ectoenzyme that controls the amount of TRH that reaches the anterior pituitary) [Lazcano 2015]; metabolism (long-term changes in dietary Zn down-regulate pyroglutamyl aminopeptidase II activity independently of triiodothyronine, increasing thyrotropin serum concentration, overall resembling sub-clinical hypothyroidism) [Alvarez-Salas 2015]; physiological function (the enzyme degrades thyrotropin-releasing hormone (TRH) released from the median eminence and participates in hypothalamus-pituitary-thyroid (HPT) axis function by regulating TRH-induced thyrotropin release from adenohypophysis) [Alvarez-Salas 2015]
Localisation in Rattus norvegicus: particle-bound (the physicochemical properties are distinct from the soluble enzyme) [Scharfmann 1989]; soluble (the physicochemical properties are distinct from the particulate enzyme) [Scharfmann 1989]; synaptosome [Scharfmann 1989]; membrane [Bauer 1994, Schmitmeier 2002, Pascual 2004, Sanchez 2009, Rodriguez-Molina 2009, Cruz 2008]; plasma membrane [Chavez-Gutierrez 2006]
Source tissue in Rattus norvegicus: liver [Scharfmann 1989]; brain [Bauer 1994, Schmitmeier 2002, Pascual 2004, Kelly 2005, de Gortari 2007, Scalabrino 2007, Rodriguez-Molina 2009]; liver (low activity) [Schmitmeier 2002]; serum (low activity) [Schmitmeier 2002]; central nervous system [Pascual 2004]; cerebellar cortex [Pascual 2004]; hypothalamus [Pascual 2004, Kelly 2005, Sanchez 2009]; spinal cord (cervicyl, thoracic and munbar) [Pascual 2004]; expression of wild-type and mutant enzymes in COS-7 cells and C6 glioma [Chavez-Gutierrez 2006]; brain (changes in enzyme activity caused by kindling relate to regulation of the expression of TRH receptors and degrading enzyme) [de Gortari 2006]; amygdala [Aguilar-Valles 2007, Gutierrez-Mariscal 2008]; hippocampus [Aguilar-Valles 2007, Rodriguez-Molina 2009]; anterior pituitary [Sanchez 2009, Cruz 2008]; tanycyte [Sanchez 2009, Lazcano 2015]; frontal cortex [Rodriguez-Molina 2009]; limbic system [Rodriguez-Molina 2009]; neuron [Rodriguez-Molina 2009]; pituitary gland cell line [Cruz 2008]; pyramidal neuron [Rodriguez-Molina 2014]; medial septum (12 to 14% of cell profiles express pyroglutamyl peptidase II mRNA in the medial septum-diagonal band of Broca, in this region the specific activity of the enzyme is relatively high. Injection of the pyroglutamyl peptidase II inhibitor p-Glu-Asn-Pro-7-amido-4-methylcoumarin into the medial septum enhances the effect of thyrotropin-releasing hormone. The injection of a phosphinic thyrotropin-releasing hormone analog, a higher affinity inhibitor of pyroglutamyl peptidase II, diminishes the duration of ethanol-induced loss of righting reflex by itself) [Lazcano 2012]; adenohypophysis [Alvarez-Salas 2015]; hypothalamus (medial-basal-hypothalamus) [Alvarez-Salas 2015]
Post-translational modification in Rattus norvegicus: glycoprotein [Bauer 1994, Schmitmeier 2002]
Variants in Rattus norvegicus: C279S (specific activity is 10fold lower than that of the wild-type enzyme) [Papadopoulos 2000]; C338S (specific activity is 5fold lower than that of the wild-type enzyme) [Papadopoulos 2000]; C68S (specific enzymatic activities are similar to that of the wild-type enzyme) [Papadopoulos 2000]; C823S (mutant enzyme is completely inactive) [Papadopoulos 2000]; C830S (mutant enzyme is completely inactive) [Papadopoulos 2000]; C859S (mutant enzyme is completely inactive) [Papadopoulos 2000]; K463N (mutant losses omega-peptidase but displays alanyl-aminopeptidase activity) [Chavez-Gutierrez 2006]; S269A (mutant shows a 40% decrease in activity with thyrotropin-releasing hormone-beta-naphthylamide as substrate) [Chavez-Gutierrez 2006]; S269E (mutant is inactive with thyrotropin-releasing hormone-beta-naphthylamide as substrate) [Chavez-Gutierrez 2006]; S269Q (mutant is inactive with thyrotropin-releasing hormone-beta-naphthylamide as substrate) [Chavez-Gutierrez 2006]; S269Q/K463N (mutant is inactive with thyrotropin-releasing hormone-beta-naphthylamide as substrate) [Chavez-Gutierrez 2006]; S269Q/K463R (mutant is inactive with thyrotropin-releasing hormone-beta-naphthylamide as substrate) [Chavez-Gutierrez 2006]; detection of a RNA species derived from an alternative processing at the exon 14Āintron 14 boundary. The alternatively processed RNA encodes a shorter version of PPII (PPII*), lacking part of the C-terminal domain. PPII* is expressed in COS-7 (or C6 glioma) cells but it does not exhibit any PPII activity. Co-transfection of PPII and increasing amounts of PPII* expression vectors results in a dose-dependent reduction in PPII activity and the formation of covalent PPIIĀPPII* heterodimers. PPII* is therefore a powerful dominant-negative isoform of PPII, and heterodimerization may be its mechanism of action. Natural expression of shortened versions of M1 aminopeptidases may constitute a new mode of regulation of their activity [Chavez-Gutierrez 2005]
Subunits in Rattus norvegicus: dimer [Bauer 1994, Schmitmeier 2002]; dimer (2 * 116000, proteolytically truncated enzyme form, SDS-PAGE) [Papadopoulos 2000]; proteolytically truncated and enzymatically fully active enzyme consists of two subunits that are associated noncovalently by protein-protein interactions but not via S-S bridges [Papadopoulos 2000]
Molecular weight in Rattus norvegicus: 230000 Da [Bauer 1994]; 116000 Da (2 * 116000, proteolytically truncated enzyme form, SDS-PAGE) [Papadopoulos 2000]; 230000 Da (proteolytically truncated enzyme form, gel filtration) [Papadopoulos 2000]; 145000 Da (SDS-PAGE) [Chavez-Gutierrez 2006]
pH optimum in Rattus norvegicus: 7.5 (activity assay) [Cruz 2008]
Temperature optimum in Rattus norvegicus: 37 °C (activity assay) [Cruz 2008]
Thermal stability in Rattus norvegicus: 35-40 °C (40 min, stable) [Papadopoulos 2000]
Cloning in Rattus norvegicus: full-length enzyme, mutant enzymes and truncated enzyme [Papadopoulos 2000]; detection of a RNA species derived from an alternative processing at the exon 14Āintron 14 boundary. The alternatively processed RNA encodes a shorter version of PPII (PPII*), lacking part of the C-terminal domain. PPII* is expressed in COS-7 (or C6 glioma) cells but it does not exhibit any PPII activity. Co-transfection of PPII and increasing amounts of PPII* expression vectors results in a dose-dependent reduction in PPII activity and the formation of covalent PPIIĀPPII* heterodimers. PPII* is therefore a powerful dominant-negative isoform of PPII, and heterodimerization may be its mechanism of action. Natural expression of shortened versions of M1 aminopeptidases may constitute a new mode of regulation of their activity [Chavez-Gutierrez 2005]
Application in Rattus norvegicus: medicine (involvement of thyrotropin-releasing hormone during emotionally charged situations, which is inactivated by PPII) [Gutierrez-Mariscal 2008]; medicine (animals drinking a 2.5% NaCl solution for 7 d present body weight reduction. Despite their negative energy balance, they avoid food and have increased hypothalamic paraventricular nucleus thyrotropin releasing hormone expression and thyroid-stimulating hormone serum levels. Increased medial basal hypothalamic pyroglutamyl-aminopeptidase II activity in dehydration-induced anorexia rats might counteract their high thyrotropin releasing hormone release) [Alvarez-Salas 2012]; nutrition (animals drinking a 2.5% NaCl solution for 7 d present body weight reduction. Despite their negative energy balance, they avoid food and have increased hypothalamic paraventricular nucleus thyrotropin releasing hormone expression and thyroid-stimulating hormone serum levels. Increased medial basal hypothalamic pyroglutamyl-aminopeptidase II activity in dehydration-induced anorexia rats might counteract their high thyrotropin releasing hormone release) [Alvarez-Salas 2012]
Names used in Rattus norvegicus: PPII [Chavez-Gutierrez 2006, Chavez-Gutierrez 2005, de Gortari 2006, Aguilar-Valles 2007, Gutierrez-Mariscal 2008, Sanchez 2009, Rodriguez-Molina 2009, Cruz 2008, Lazcano 2015, Alvarez-Salas 2015]; TRH-DE [de Gortari 2007, Scalabrino 2007]; TRH-degrading ectoenzyme [de Gortari 2007, Scalabrino 2007]; pyroglutamyl peptidase II [Sanchez 2009, Rodriguez-Molina 2009, Cruz 2008]; thyroliberinase (the serum isoform of pyroglutamyl peptidase II) [Lazcano 2015]; TRH-degrading enzyme [Alvarez-Salas 2015]
KM (mM) in Rattus norvegicus: 0.035 thyrotropin-releasing hormone [Scalabrino 2007]; 0.5 (3-Me-His2)thyrotropin-releasing hormone [Scalabrino 2007]
Organism in Rattus norvegicus: male Wistar rats [Scalabrino 2007]
Ki (mM) in Rattus norvegicus: 0.000001 Glp-Asn-Pro-Tyr-Trp-Trp-7-amido-4-methyl-coumarin [Scalabrino 2007]; 0.000029 Glp-Asn-Pro-D-Tyr-D-Trp-D-Trp-7-amido-4-methyl-coumarin [Scalabrino 2007]; 0.000038 Glp-Asn-Pro-Tyr-Trp-7-amido-4-methyl-coumarin [Scalabrino 2007]; 0.000096 Glp-Asn-Pro-D-Tyr-D-Trp-7-amido-4-methyl-coumarin [Scalabrino 2007]; 0.000151 Glp-Asn-Pro-D-Tyr-D-TrpNH2 [Scalabrino 2007]; 0.00064 Glp-Asn-Pro-Tyr-TrpNH2 [Scalabrino 2007]

Protein in Sus scrofa: studied in [Bauer 1979, Bauer 1981, Bauer 1994, Kelly 2000, Schmitmeier 2002]
Substrates and products in Sus scrofa: thyroliberin + H2O -> pyroglutamic acid + His-Pro-NH2 (cleavage at the pyroglutamyl-histidine bond) [Bauer 1979]; no hydrolysis of pyroglutamyl-His [Bauer 1981]; no hydrolysis of pyroglutamyl-Ala or pyroglutamyl 2-naphthylamide (known substrates of the serum enzyme) [Bauer 1981]; no hydrolysis of neurotensin [Bauer 1981]; no hydrolysis of thyroliberin analogues LLD-thyroliberin, pyroglutamyl-His-Pro-NHCH3, pyroglutamyl-His-Pro-Gly-NHCH3 or pyroglutamyl-Phe-Pro-NH2 [Bauer 1981]; no hydrolysis of luliberin [Bauer 1981]; thyroliberin + H2O -> pyroglutamic acid + His-Pro-NH2 (rapid stereospecific cleavage only of the pyroglutamyl-histidine bond of thyroliberin and closely related peptides) [Bauer 1981]; L-5-oxoprolyl 2-naphthylamide + H2O -> 2-naphthylamine + 5-oxoproline (very poor substrate) [Bauer 1994]; thyroliberin + H2O -> pyroglutamic acid + His-Pro-NH2 (i.e. pyroglutamyl-His-Pro-NH2, thyrotropin-releasing hormone) [Bauer 1994]; L-pyroglutamyl-L-Tyr-L-Pro-NH2 + H2O -> L-pyroglutamate + L-Tyr-L-Pro-NH2 [Kelly 2000]; moderately bulky, uncharged P1' residues preferentially bind to the enzyme [Kelly 2000]; pyroglutamyl-His-Pro-7-amido-4-methylcoumarin + H2O -> pyroglutamate + His-Pro-7-amido-4-methylcoumarin [Kelly 2000]; pyroglutamyl-His-Pro-NH2 + H2O -> pyroglutamate + His-Pro-NH2 [Kelly 2000]; pyroglutamyl-His-Pro-OH + H2O -> pyroglutamate + His-Pro-OH [Kelly 2000]; pyroglutamyl-Phe-Pro-NH2 + H2O -> pyroglutamate + Phe-Pro-NH2 [Kelly 2000]; pyroglutamyl-Phe-Pro-OH + H2O -> pyroglutamate + Phe-Pro-OH [Kelly 2000]; pyroglutamyl-thienylalanyl-Pro-NH2 + H2O -> pyroglutamate + thienylalanyl-Pro-NH2 [Kelly 2000]; pyroglutamyl-Tyr-Pro-OH + H2O -> pyroglutamate + Tyr-Pro-OH [Kelly 2000]; thyroliberin + H2O -> pyroglutamic acid + His-Pro-NH2 [Kelly 2000]
Inhibitors (-) in Sus scrofa: Cd2+ [Bauer 1979]; Chelating agents [Bauer 1979, Bauer 1994]; CuSO4 [Bauer 1979]; DTT [Bauer 1979]; EDTA [Bauer 1979]; Hg2+ [Bauer 1979]; metal chelators [Bauer 1979]; no inhibition by NEM; no inhibition by serine protease inhibitors; no inhition by 2-iodoacetamide [Bauer 1979]; Ni2+ [Bauer 1979]; PCMB [Bauer 1979]; ZnSO4 [Bauer 1979]; Luliberin [Bauer 1981]; neurotensin [Bauer 1981]; Thyroliberin analogues (LLD-thyroliberin, pyroglutamyl-His-Pro-NHCH3, pyroglutamyl-His-Pro-Gly-NHCH3, pyroglutamyl-Phe-Pro-NH2) [Bauer 1981]; 5-oxoproline (product inhibition at high concentration) [Bauer 1994]; His-Pro-NH2 (product inhibition at high concentration) [Bauer 1994]; no inhibition by chlordiazepoxide; no inhibition by DTNB; no inhibition by NEM; no inhibition by pepstatin; no inhition by 2-iodoacetamide [Bauer 1994]; L-pyroglutamyl-Asn-Pro-NH2 (inhibition is fully reversible) [Kelly 2000]; pyroglutamyl-Asn-Pro-7-amido-4-methyl coumarin [Kelly 2000]; pyroglutamyl-Asn-Pro-NH2 [Kelly 2000]; pyroglutamyl-Gln-Pro-NH2 [Kelly 2000]; pyroglutamyl-Gly-Pro-NH2 (inhibition is fully reversible) [Kelly 2000]; pyroglutamyl-homoprolyl-Pro-NH2 [Kelly 2000]; pyroglutamyl-L-alpha-phenylglycyl-Pro-NH2 [Kelly 2000]; pyroglutamyl-Trp-Pro-NH2 [Kelly 2000]
Ki in Sus scrofa: 0.00097 mM for pyroglutamyl-Asn-Pro-7-amido-4-methyl coumarin (pH 7.5, 37°C, hydrolysis of pyroglutamyl-His-Pro-7-amido-4-methylcoumarin) [Kelly 2000]; 0.0175 mM for pyroglutamyl-Asn-Pro-NH2 (pH 7.5, 37°C, hydrolysis of pyroglutamyl-His-Pro-7-amido-4-methylcoumarin) [Kelly 2000]; 0.069 mM for pyroglutamyl-Gln-Pro-NH2 (pH 7.5, 37°C, hydrolysis of pyroglutamyl-His-Pro-7-amido-4-methylcoumarin) [Kelly 2000]; 0.232 mM for pyroglutamyl-Trp-Pro-NH2 (pH 7.5, 37°C, hydrolysis of pyroglutamyl-His-Pro-7-amido-4-methylcoumarin) [Kelly 2000]; 0.356 mM for pyroglutamyl-L-alpha-phenylglycyl-Pro-NH2 (pH 7.5, 37°C, hydrolysis of pyroglutamyl-His-Pro-7-amido-4-methylcoumarin) [Kelly 2000]; 0.5 mM for pyroglutamyl-homoprolyl-Pro-NH2 (pH 7.5, 37°C, hydrolysis of pyroglutamyl-His-Pro-7-amido-4-methylcoumarin) [Kelly 2000]
KM in Sus scrofa: 0.056 mM for Thyroliberin [Bauer 1981]; 0.025 mM for thyrotropin-releasing hormone [Bauer 1994]; 0.248 mM for 5-oxoprolyl 2-naphthylamide [Bauer 1994]; 0.0035 mM for pyroglutamyl-His-Pro-7-amido-4-methylcoumarin (pH 7.5, 37°C) [Kelly 2000]; 0.015 mM for L-pyroglutamyl-L-Tyr-L-Pro-NH2 (pH 7.5, 37°C) [Kelly 2000]; 0.034 mM for pyroglutamyl-thienylalanyl-Pro-NH2 (pH 7.5, 37°C) [Kelly 2000]; 0.035 mM for pyroglutamyl-His-Pro-NH2 (pH 7.5, 37°C) [Kelly 2000]; 0.055 mM for pyroglutamyl-Phe-Pro-NH2 (pH 7.5, 37°C) [Kelly 2000]; 0.311 mM for pyroglutamyl-His-Pro-OH (pH 7.5, 37°C) [Kelly 2000]
kcat in Sus scrofa: 0.6 s-1 for 5-oxoprolyl 2-naphthylamide [Bauer 1994]; 38.3 s-1 for thyrotropin-releasing hormone [Bauer 1994]
Localisation in Sus scrofa: membrane [Bauer 1994, Schmitmeier 2002]
Source tissue in Sus scrofa: serum [Bauer 1979, Bauer 1981, Schmitmeier 2002]; brain [Bauer 1994, Kelly 2000, Schmitmeier 2002]; liver (low activity) [Schmitmeier 2002]
Post-translational modification in Sus scrofa: glycoprotein [Bauer 1994]; glycoprotein (the brain enzyme contains a oligomannose/hybrid glycostructure, the serum and the liver enzyme belong to the groups of glycoproteins with a glycostructure of the complex type, carbohydrate content of the liver enzyme is 22%, the carbohydrate content of the brain enzyme is 16%) [Schmitmeier 2002]
Subunits in Sus scrofa: dimer (2 * 116000, SDS-PAGE) [Bauer 1994]; dimer (1 * 125000, SDS-PAGE) [Schmitmeier 2002]
Molecular weight in Sus scrofa: 260000 Da (gel filtration) [Bauer 1979]; 116000 Da (2 * 116000, SDS-PAGE) [Bauer 1994]; 230000 Da (gel filtration) [Bauer 1994]; 125000 Da (1 * 125000, SDS-PAGE) [Schmitmeier 2002]; 250000 Da (trypsin-solubilized and purified enzyme) [Schmitmeier 2002]
pH optimum in Sus scrofa: 6.5-8 [Bauer 1979]
pH range in Sus scrofa: 5.7-8.5 (pH 5.7: about 35% of maximal activity, pH 8.5: about 45% of maximal activity) [Bauer 1979]
Temperature optimum in Sus scrofa: 40 °C [Bauer 1979]
Temperature range in Sus scrofa: 25-55 °C (about 70% of activity maximum at 25°C and 55°C) [Bauer 1979]
Thermal stability in Sus scrofa: 50 °C (rapid and irreversible inactivation above) [Bauer 1979]
Stability in Sus scrofa: after one cycle of freezing at -80°C and thawing, the activity of the purified enzyme preparation containing 0.3, 0.1, 0.03 or 0.01 mg protein/ml decreases by 18%, 36%, 73% and 99%, respectively [Bauer 1994]; below a critical protein concentration of 1 mg/ml the enzyme is sensitive to freezing and thawing [Bauer 1994]; presence of bovine serum albumin, 1%, sucrose, glycerol or trehalose prevents inactivation during freezing and thawing [Bauer 1994]; unstable in Tris/HCl buffer, pH 7.3 [Bauer 1994]
Storage in Sus scrofa: stable at 4°C for more than 2 months or for 24 h at 25°C, in phosphate or diethylmalonate buffer, pH 7.3, irrespective of the protein concentration [Bauer 1994]
Purification in Sus scrofa: partial [Bauer 1979]; enzyme from brain [Kelly 2000]; enzyme from liver [Schmitmeier 2002]
Application in Sus scrofa: medicine (inhibitors of the enzyme may be used to enhance the therapeutic actions of TRH and to investigate the functions of thyrotropin-releasing hormone and pyroglutamyl-peptidase II) [Kelly 2000]

References:
[Scharfmann 1989] Scharfmann, R.; Morgat, J.L.; Aratan-Spire, S. Presence of a particulate thyrotropin-releasing hormone-degrading pyroglutamate aminopeptidase activity in rat liver (1989), Neuroendocrinology, 49, 442-448.
[Bauer 1979] Bauer, K.; Nowak, P. Characterization of a thyroliberin-degrading serum enzyme catalyzing the hydrolysis of thyroliberin at the pyroglutamyl-histidine bond (1979), Eur. J. Biochem., 99, 239-246.
[Bauer 1981] Bauer, K.; Nowak, P.; Kleinkauf, H. Specificity of a serum peptidase hydrolyzing thyroliberin at pyroglutamyl-histidine bone (1981), Eur. J. Biochem., 118, 173-176.
[Bauer 1994] Bauer, K. Purification and characterization of the thyrotropin-releasing-hormone-degrading ectoenzyme (1994), Eur. J. Biochem., 224, 387-396.
[Kelly 2000] Kelly, J.A.; Slator, G.R.; Tipton, K.F.; Williams, C.H.; Bauer, K. Kinetic investigation of the specificity of porcine brain thyrotropin-releasing hormone-degrading ectoenzyme for thyrotropin-releasing hormone-like peptides (2000), J. Biol. Chem., 275, 16746-16751.
[Schmitmeier 2002] Schmitmeier, S.; Thole, H.; Bader, A.; Bauer, K. Purification and characterization of the thyrotropin-releasing hormone (TRH)-degrading serum enzyme and its identification as a product of liver origin (2002), Eur. J. Biochem., 269, 1278-1286.
[Papadopoulos 2000] Papadopoulos, T.; Heuer, H.; Bauer, K. Analysis of the thyrotropin-releasing hormone-degrading ectoenzyme by site-directed mutagenesis of cysteine residues. Cys68 is involved in disulfide-linked dimerization (2000), Eur. J. Biochem., 267, 2617-2623.
[Pascual 2004] Pascual, I.; Gil-Parrado, S.; Cisneros, M.; Joseph-Bravo, P.; Diaz, J.; Possani, L.D.; Charli, J.L.; Chavez, M. Purification of a specific inhibitor of pyroglutamyl aminopeptidase II from the marine annelide Hermodice carunculata. in vivo effects in rodent brain (2004), Int. J. Biochem. Cell Biol., 36, 138-152.
[Kelly 2005] Kelly, J.A.; Scalabrino, G.A.; Slator, G.R.; Cullen, A.A.; Gilmer, J.F.; Lloyd, D.G.; Bennett, G.W.; Bauer, K.; Tipton, K.F.; Williams, C.H. Structure-activity studies with high-affinity inhibitors of pyroglutamyl-peptidase II (2005), Biochem. J., 389, 569-576.
[Chavez-Gutierrez 2006] Chavez-Gutierrez, L.; Matta-Camacho, E.; Osuna, J.; Horjales, E.; Joseph-Bravo, P.; Maigret, B.; Charli, J.L. Homology modeling and site-directed mutagenesis of pyroglutamyl peptidase II. Insights into omega-versus aminopeptidase specificity in the M1 family (2006), J. Biol. Chem., 281, 18581-18590.
[Chavez-Gutierrez 2005] Chavez-Gutierrez, L.; Bourdais, J.; Aranda, G.; Vargas, M.A.; Matta-Camacho, E.; Ducancel, F.; Segovia, L.; Joseph-Bravo, P.; Charli, J.L. A truncated isoform of pyroglutamyl aminopeptidase II produced by exon extension has dominant-negative activity (2005), J. Neurochem., 92, 807-817.
[de Gortari 2006] de Gortari, P.; Uribe, R.M.; Garcia-Vazquez, A.; Aguilar-Valles, A.; Martinez, A.; Valdes, A.; Charli, J.L.; Fernandez-Guardiola, A.; Joseph-Bravo, P. Amygdala kindling differentially regulates the expression of the elements involved in TRH transmission (2006), Neurochem. Int., 48, 31-42.
[de Gortari 2007] de Gortari, P.; Vargas, M.A.; Martinez, A.; Garcia-Vazquez, A.I.; Uribe, R.M.; Chavez-Gutierrez, L.; Magdaleno, V.; Boileau, G.; Charli, J.L.; Joseph-Bravo, P. Stage-specific modulation of neprilysin and aminopeptidase N in the limbic system during kindling progression (2007), J. Mol. Neurosci., 33, 252-261.
[Aguilar-Valles 2007] Aguilar-Valles, A.; Sanchez, E.; de Gortari, P.; Garcia-Vazquez, A.I.; Ramirez-Amaya, V.; Bermudez-Rattoni, F.; Joseph-Bravo, P. The expression of TRH, its receptors and degrading enzyme is differentially modulated in the rat limbic system during training in the Morris water maze (2007), Neurochem. Int., 50, 404-417.
[Scalabrino 2007] Scalabrino, G.A.; Hogan, N.; OBoyle, K.M.; Slator, G.R.; Gregg, D.J.; Fitchett, C.M.; Draper, S.M.; Bennett, G.W.; Hinkle, P.M.; Bauer, K.; Williams, C.H.; Tipton, K.F.; Kelly, J.A. Discovery of a dual action first-in-class peptide that mimics and enhances CNS-mediated actions of thyrotropin-releasing hormone (2007), Neuropharmacology, 52, 1472-1481.
[Gutierrez-Mariscal 2008] Gutierrez-Mariscal, M.; de Gortari, P.; Lopez-Rubalcava, C.; Martinez, A.; Joseph-Bravo, P. Analysis of the anxiolytic-like effect of TRH and the response of amygdalar TRHergic neurons in anxiety (2008), Psychoneuroendocrinology, 33, 198-213.
[Sanchez 2009] Sanchez, E.; Vargas, M.A.; Singru, P.S.; Pascual, I.; Romero, F.; Fekete, C.; Charli, J.L.; Lechan, R.M. Tanycyte pyroglutamyl peptidase II contributes to regulation of the hypothalamic-pituitary-thyroid axis through glial-axonal associations in the median eminence (2009), Endocrinology, 150, 2283-2291.
[Rodriguez-Molina 2009] Rodriguez-Molina, V.; Vargas, M.A.; Joseph-Bravo, P.; Charli, J.L. NMDA receptor up-regulates pyroglutamyl peptidase II activity in the rat hippocampus (2009), Neurosci. Lett., 449, 211-214.
[Cruz 2008] Cruz, R.; Vargas, M.A.; Uribe, R.M.; Pascual, I.; Lazcano, I.; Yiotakis, A.; Matziari, M.; Joseph-Bravo, P.; Charli, J.L. Anterior pituitary pyroglutamyl peptidase II activity controls TRH-induced prolactin release (2008), Peptides, 29, 1953-1964.
[Rodriguez-Molina 2014] Rodriguez-Molina, V.; Patino, J.; Vargas, Y.; Sanchez-Jaramillo, E.; Joseph-Bravo, P.; Charli, J.L. TRH regulates action potential shape in cerebral cortex pyramidal neurons (2014), Brain Res., 1571, 1-11.
[Alvarez-Salas 2012] Alvarez-Salas, E.; Aceves, C.; Anguiano, B.; Uribe, R.M.; Garcia-Luna, C.; Sanchez, E.; de Gortari, P. Food-restricted and dehydrated-induced anorexic rats present differential TRH expression in anterior and caudal PVN. Role of type 2 deiodinase and pyroglutamyl aminopeptidase II (2012), Endocrinology, 153, 4067-4076.
[Lazcano 2012] Lazcano, I.; Uribe, R.M.; Martinez-Chavez, E.; Vargas, M.A.; Matziari, M.; Joseph-Bravo, P.; Charli, J.L. Pyroglutamyl peptidase II inhibition enhances the analeptic effect of thyrotropin-releasing hormone in the rat medial septum (2012), J. Pharmacol. Exp. Ther., 342, 222-231.
[Lazcano 2015] Lazcano, I.; Cabral, A.; Uribe, R.M.; Jaimes-Hoy, L.; Perello, M.; Joseph-Bravo, P.; Sanchez-Jaramillo, E.; Charli, J.L. Fasting enhances pyroglutamyl peptidase II activity in Tanycytes of the mediobasal hypothalamus of male adult rats (2015), Endocrinology, 156, 2713-2723 .
[Alvarez-Salas 2015] Alvarez-Salas, E.; Alcantara-Alonso, V.; Matamoros-Trejo, G.; Vargas, M.A.; Morales-Mulia, M.; de Gortari, P. Mediobasal hypothalamic and adenohypophyseal TRH-degrading enzyme (PPII) is down-regulated by zinc deficiency (2015), Int. J. Dev. Neurosci., 46, 115-124 .